EC 1.1.1.21: aldose reductase (BRENDA) (part 10 of 17)
Reaction: alditol + NAD(P)+ = aldose + NAD(P)H + H+
Inhibitors (-) in Rattus norvegicus: 2-isopropoxycarbonylmethyl-1,3,3-trioxo-1,2-dihydronaphtho[1,2-d]isothiazole-4-carboxylic acid isopropyl ester [Da Settimo 2005b]; 2-methyl-1,3,3-trioxo-1,2-dihydronaphtho[1,2-d]isothiazole-4-carboxylic acid (IC50: 0.088 mM) [Da Settimo 2005b]; 2-methyl-1,3,3-trioxo-1,2-dihydronaphtho[1,2-d]isothiazole-4-carboxylic acid ethoxycarbonyl methylester [Da Settimo 2005b]; 2-methyl-1,3,3-trioxo-1,2-dihydronaphtho[1,2-d]isothiazole-4-carboxylic acid methyl ester [Da Settimo 2005b]; 2-tert-butylsulfonylnaphthalene-1,3-dicarboxylic acid [Da Settimo 2005b]; 2-tert-butylsulfonylnaphthalene-1-carboxylic acid [Da Settimo 2005b]; 3,3-dioxidenaphtho[1,2-d]isothiazole-1(2H)-one [Da Settimo 2005b]; 3-tert-butylsulfonylnaphthalene-2-carboxylic acid [Da Settimo 2005b]; epalrestat [Da Settimo 2005b, Wang 2007, Lee 2010, Kato 2010, Xu 2010, Yang 2012, Ramunno 2012, Qin 2015]; inhibitor synthesis, overview, enzyme docking study, modeling, no inhibition by (1,3,3-trioxo-2,3-dihydronaphtho[2,3-d]isothiazol-2-yl)acetic acid and 2-methyl-1,3,3-trioxo-1,2-dihydronaphtho[1,2-d]isothiazole-4-carboxylic acid [Da Settimo 2005b]; naphtho[1,2-d]isothiazole acetic acid derivatives [Da Settimo 2005b]; 1,2,7-trihydroxy-3,8-dimethoxy-6-methylanthracene-9,10-dione 2-O-beta-D-glucoside [Jang 2007]; 1,3,7-trihydroxy-2,8-dimethoxy-6-methylanthracene-9,10-dione [Jang 2007]; 1,3,8-trihydroxy-6-methylanthracene-9,10-dione [Jang 2007]; 3,3-Tetramethyleneglutaric acid [Jang 2007, Ha 2009]; davallialactone [Lee 2008a]; ellagic acid [Lee 2008a]; hypholomine B [Lee 2008a]; 4-amino-N-(3,5-difluoro-4-hydroxyphenyl)benzenesulfonamide [Alexiou 2008]; N-(3,5-difluoro-4-hydroxyphenyl)-4-methoxybenzenesulfonamide [Alexiou 2008]; N-(3,5-difluoro-4-hydroxyphenyl)-4-nitrobenzenesulfonamide [Alexiou 2008]; N-(3,5-difluoro-4-hydroxyphenyl)benzenesulfonamide (compound exhibits high antioxidant potential. Determination of intestine permeability) [Alexiou 2008]; (2-benzyl-2,3,4,5-tetrahydro-1H-pyrido[4,3-b]indole-8-yl)-acetic acid (uncompetitive with both D,L-glyceraldehyde and NADPH) [Stefek 2008]; (2-phenethyl-2,3,4,5-tetrahydro-1H-pyrido[4,3-b]indole-8-yl)-acetic acid (uncompetitive with both D,L-glyceraldehyde and NADPH) [Stefek 2008]; (2,4-dioxo-5-[(6,8-dimethyl-4-oxo-4H-chromen-3-yl)methylene]-1,3-thiazolidine-3-yl) acetic acid [Bozdag-Duendar 2008]; (2,4-dioxo-5-[(6-isopropyl-4-oxo-4H-chromen-3-yl)methylene]-1,3-thiazolidine-3-yl) acetic acid [Bozdag-Duendar 2008]; (2,4-dioxo-5-[(6-methyl-4-oxo-4H-chromen-3-yl)methylene]-1,3-thiazolidine-3-yl)acetic acid [Bozdag-Duendar 2008]
Inhibitors (-) in Rattus norvegicus: (2,4-dioxo-5-[(6-nitro-4-oxo-4H-chromen-3-yl)methylene]-1,3-thiazolidine-3-yl)acetic acid [Bozdag-Duendar 2008]; 5-[(6-isopropyl-4-oxo-4H-chromen-3-yl)methylene]thiazolidine-2,4-dione [Bozdag-Duendar 2008]; 5-[(6-methyl-4-oxo-4H-chromen-3-yl)methylene]thiazolidine-2,4-dione [Bozdag-Duendar 2008]; (5E)-5-[4-(4-oxo-4H-chromen-2-yl)benzylidene]-1,3-thiazolidine-2,4-dione [Das-Evcimen 2008]; (5Z)-5-[(4-oxo-2-phenyl-4H-chromen-6-yl)methylidene]-1,3-thiazolidine-2,4-dione [Das-Evcimen 2008]; 5-[(4-oxo-2-phenyl-4H-chromen-6-yl)methyl]-1,3-thiazolidine-2,4-dione [Das-Evcimen 2008]; 5-[3-(4-oxo-4H-chromen-2-yl)benzyl]-1,3-thiazolidine-2,4-dione [Das-Evcimen 2008]; 5-[4-(4-oxo-4H-chromen-2-yl)benzyl]-1,3-thiazolidine-2,4-dione [Das-Evcimen 2008]; (2Z)-3-(3,4-dihydroxyphenyl)-2-[(4-methylphenyl)carbonyl]prop-2-enoic acid [Wang 2007]; (2Z)-3-(3-methoxyphenyl)-2-[(4-methylphenyl)carbonyl]prop-2-enoic acid [Wang 2007]; coptisine (85.86-86.87% inhibition at 0.05 mg/ml) [Jung 2008a]; epiberberine (complete inhibition at 0.05 mg/ml) [Jung 2008a]; groenlandicine (52.38-60.32% inhibition at 0.05 mg/ml) [Jung 2008a]; jateorrhizine (12.68-14.08% inhibition at 0.05 mg/ml) [Jung 2008a]; magnoflorine (18.33-29.85% inhibition at 0.05 mg/ml) [Jung 2008a]; berberine and palmatine exhibit no RLAR inhibitory activities within the test concentration of 0.012.5-0.05 mg/ml; extract and fractions of the rhizome of Coptis chinensis exhibit broad and moderate RLAR inhibitory activities of approximately 0.038.9-0.067.5 mg/ml [Jung 2008a]; quercetin (76.47-77.94% inhibition at 0.005 mg/ml) [Jung 2008a]; 3',3'',5',5''-tetrabromophenolphthalein (less than 25% inhibition at 0.1 mM) [Endo 2009b]; Barbital (less than 25% inhibition at 0.5 mM) [Endo 2009b]; benzbromarone [Endo 2009b]; daidzein [Endo 2009b]; Diphenic acid (less than 25% inhibition at 0.5 mM) [Endo 2009b]; fidarestat [Endo 2009b, Obrosova 2010, Ramunno 2012, Qin 2015]; Hexestrol [Endo 2009b]; indomethacin (less than 25% inhibition at 0.1 mM) [Endo 2009b]; Medroxyprogesterone acetate (less than 25% inhibition at 0.01 mM) [Endo 2009b]; the enzyme activity is not affected by 0.1 mM Wy14643 [Endo 2009b]; myricetin [Endo 2009b]; Valproate (less than 25% inhibition at 0.5 mM) [Endo 2009b]; zearalenone [Endo 2009b]; 2,5-dihydrobenzoic acid [Lee 2009]; D-mannitol [Lee 2009]; delphinidin 3-O-beta-galactopyranoside (most potent inhibitor) [Lee 2009]; delphinidin 3-O-beta-galactopyranoside-3',5'-di-O-beta-glucopyranoside [Lee 2009]
Inhibitors (-) in Rattus norvegicus: methanolic and ethanolic extracts of Litchi chinensis fruits are potent inhibitors of rat lens aldose reductase [Lee 2009]; tetramethylene glutaric acid [Lee 2009]; 30-norhederagenin [Ha 2009]; 4-O-butylpaeoniflorin [Ha 2009]; 5-hydroxy-3S-hydroxymethyl-6-methyl-2,3-dihydrobenzofuran [Ha 2009]; 6-methoxypaeoniflorigenone [Ha 2009]; 8-O-benzoylpaeonidanin [Ha 2009]; alpha-benzoyloxypaeoniflorin [Ha 2009]; apiopaeonoside [Ha 2009]; benzoylpaeoniflorin [Ha 2009]; beta-benzoyloxypaeoniflorin [Ha 2009]; galloylpaeoniflorin [Ha 2009]; nudanpinoside H [Ha 2009]; oxypaeoniflorin [Ha 2009]; paeoniflorigenone [Ha 2009]; paeoniflorin [Ha 2009]; paeonol [Ha 2009]; paeonolide [Ha 2009]; paeonoside [Ha 2009]; palbinone [Ha 2009]; (2S)-2'-methoxykurarinone (potent inhibitor of rat lens aldose reductase) [Jung 2008b]; (2S)-3beta,7,4'-trihydroxy-5-methoxy-8-(gamma,gamma-dimethylallyl)-flavanone [Jung 2008b]; 8-lavandulylkaempferol (potent inhibitor of rat lens aldose reductase) [Jung 2008b]; desmethylanhydroicaritin (potent inhibitor of rat lens aldose reductase) [Jung 2008b]; kurarinol (potent inhibitor of rat lens aldose reductase) [Jung 2008b]; kurarinone (potent inhibitor of rat lens aldose reductase) [Jung 2008b]; kushenol E (potent inhibitor of rat lens aldose reductase) [Jung 2008b]; quercetin (potent inhibitor of rat lens aldose reductase) [Jung 2008b]; zopolrestat (treatment with the aldose reductase inhibitor zopolrestat significantly improves endothelial-dependent relaxation in response to acetylcholine in aged rats) [Hallam 2010]; puerariafuran (a 2-arylbenzofuran from Pueraria lobata, collected in Kyonggi-do, Seongnam, Kyungwon University, Korea. Xylose-induced opacity of lenses is significantly improved when treated with puerariafuran) [Kim 2010]; (2E)-3-[4-hydroxy-2-methoxy-5-(2-methylbut-3-en-2-yl)phenyl]-1-(4-hydroxyphenyl)prop-2-en-1-one [Lee 2010]; 3-(2,4-dihydroxyphenyl)-5-hydroxy-7-methoxy-6-(3-methylbut-2-en-1-yl)-4H-chromen-4-one (a gamma,gamma-dimethylallyl type prenylated isoflavonoid) [Lee 2010]; 3-[3,4-dihydroxy-5-(3-methylbut-2-en-1-yl)phenyl]-5,7-dihydroxy-6-(3-methylbut-2-en-1-yl)-4H-chromen-4-one (a gamma,gamma-dimethylallyl type prenylated isoflavonoid) [Lee 2010]; 4-[5,7-dimethoxy-6-(3-methylbut-2-en-1-yl)-2H-chromen-3-yl]benzene-1,3-diol (a gamma,gamma-dimethylallyl type prenylated isoflavonoid) [Lee 2010]; 4-[7-hydroxy-5-methoxy-6-(3-methylbut-2-en-1-yl)-2H-chromen-3-yl]benzene-1,3-diol (a gamma,gamma-dimethylallyl type prenylated isoflavonoid) [Lee 2010]
Inhibitors (-) in Rattus norvegicus: isoliquiritigenin [Lee 2010]; liquiritigenin [Lee 2010]; identification of inhibitory compounds from Glycyrrhiza uralensis, overview. Inhibitory effect of the compounds on the sorbitol accumulation in rat lenses incubated with high glucose [Lee 2010]; Myricitrin [Lee 2010, Lee 2016]; semilicoisoflavone B (contains a gamma,gamma-dimethylchromene ring on the aromatic ring) [Lee 2010]; 3-hydroxycoumarin [Kato 2010]; 4-Hydroxycoumarin [Kato 2010]; 6,7-dihydroxy-4-methylcoumarin [Kato 2010]; 6,7-dihydroxy-4-phenylcoumarin (binds to ALR2 in a different manner from epalrestat, molecular docking, overview. Suppresses galactitol accumulation) [Kato 2010]; 6,7-dihydroxycoumarin [Kato 2010]; 6-hydroxy-7-methoxycoumarin [Kato 2010]; 6-hydroxycoumarin [Kato 2010]; 7-hydroxy-4-methylcoumarin [Kato 2010]; 7-hydroxy-4-phenylcoumarin [Kato 2010]; 7-hydroxy-6-methoxycoumarin [Kato 2010]; 7-hydroxycoumarin [Kato 2010]; 7-hydroxylcoumarin-4-acetic acid [Kato 2010]; 7-hydroxylcoumarinyl-4-acetic acid [Kato 2010]; 7-methoxycoumarin [Kato 2010]; coumarin [Kato 2010]; structure-activity relationship of a series of coumarins as ALR1 inhibitors, overview. The C6 OH group interferes with ALR1 inhibition activity; structure-activity relationship of a series of coumarins as ALR2 inhibitors and their suppressive effect on the accumulation of galactitol in the rat lens, overview. Substitutions in the C7 OH group enhanced the potency toward ALR2 [Kato 2010]; ((1-(2H-tetrazol-5-yl)methyl)-1H-pyrrol-3-yl)(phenyl)-methanone (40% inhibition) [Pegklidou 2010]; (1-(2-(2H-tetrazol-5-yl)ethyl)-1H-pyrrol-3-yl)(phenyl)-methanone (6% inhibition) [Pegklidou 2010]; (1-(2H-tetrazole-5-yl)-1H-pyrrol-2-yl)(phenyl)-methanone [Pegklidou 2010]; (1-(2H-tetrazole-5-yl)-1H-pyrrol-3-yl)(phenyl)-methanone [Pegklidou 2010]; (1-(3-(2H-tetrazol-5-yl)propyl)-1H-pyrrol-3-yl)(phenyl)-methanone (41% inhibition) [Pegklidou 2010]; 2-(3-benzoyl-1H-pyrrol-1-yl)acetic acid [Pegklidou 2010]; 3-(3-benzoyl-1H-pyrrol-1-yl)propanoic acid [Pegklidou 2010]; 4-(3-benzoyl-1H-pyrrol-1-yl)butanoic acid [Pegklidou 2010]; design and synthesis of pyrrole based inhibitors and evaluation as selective aldose reductase inhibitors, bioisosterism between a carboxylic acid moiety and that of a tetrazole, overview [Pegklidou 2010]; Valproic acid [Pegklidou 2010, Papastavrou 2017]; inhibitory effect of total lignan from fructus Arctii on aldose reductase, ethanolic extract from dry ripe fruits of Arctium lappa [Xu 2010]
Inhibitors (-) in Rattus norvegicus: (2-benzyl-2,3,4,5-tetrahydro-1H-pyrido[4,3-b]indol-8-yl)-acetic acid (an aldose reductase inhibitor and antioxidant of zwitterionic nature) [Stefek 2011]; stobadine (i.e. (-)-cis-2,8-dimethyl-2,3,4,4a,5,9b-hexahydro-1H-pyrido[4,3,-b]indole) [Stefek 2011]; 2-(2-oxo-3-((3,4,5-trifluorophenyl)amino)quinoxalin-1(2H)-yl)acetic acid [Yang 2012]; 2-(3-((2,4-difluorophenyl)amino)-2-oxoquinoxalin-1(2H)-yl)acetic acid [Yang 2012]; 2-(3-((4-bromo-2-fluorophenyl)amino)-2-oxoquinoxalin-1(2H)-yl)-acetic acid [Yang 2012]; 2-(3-((4-bromophenyl)amino)-2-oxoquinoxalin-1(2H)-yl)acetic acid [Yang 2012]; 2-(3-((4-fluorophenyl)amino)-2-oxoquinoxalin-1(2H)-yl)acetic acid [Yang 2012]; 2-(3-(4-bromo-2-fluorophenoxy)-2-oxoquinoxalin-1(2H)-yl)acetic acid [Yang 2012]; 2-(3-(4-bromo-2-fluorophenoxy)-6-chloro-2-oxoquinoxalin-1(2H)-yl)acetic acid [Yang 2012]; 2-(3-(4-bromo-2-fluorophenoxy)-6-fluoro-2-oxoquinoxalin-1(2H)-yl)acetic acid [Yang 2012]; 2-(3-(4-bromo-2-fluorophenoxy)-7-chloro-2-oxoquinoxalin-1(2H)-yl)acetic acid [Yang 2012]; 2-(3-(4-bromo-2-fluorophenoxy)-7-fluoro-2-oxoquinoxalin-1(2H)-yl)acetic acid [Yang 2012]; 2-(3-(4-bromophenoxy)-2-oxoquinoxalin-1(2H)-yl)acetic acid [Yang 2012]; 2-(3-(4-bromophenoxy)-6-chloro-2-oxoquinoxalin-1(2H)-yl)acetic acid [Yang 2012]; 2-(3-(4-bromophenoxy)-6-fluoro-2-oxoquinoxalin-1(2H)-yl)acetic acid [Yang 2012]; 2-(3-(4-bromophenoxy)-7-chloro-2-oxoquinoxalin-1(2H)-yl)acetic acid [Yang 2012]; 2-(3-(4-bromophenoxy)-7-fluoro-2-oxoquinoxalin-1(2H)-yl)acetic acid [Yang 2012]; 2-(3-(4-fluorophenoxy)-2-oxoquinoxalin-1(2H)-yl)acetic acid [Yang 2012]; 2-(6-bromo-3-(4-bromo-2-fluorophenoxy)-2-oxoquinoxalin-1(2H)-yl)acetic acid [Yang 2012]; 2-(6-bromo-3-(4-bromophenoxy)-2-oxoquinoxalin-1(2H)-yl)acetic acid [Yang 2012]; 2-(6-bromo-3-(4-fluorophenoxy)-2-oxoquinoxalin-1(2H)-yl)acetic acid [Yang 2012]; 2-(6-chloro-3-(4-fluorophenoxy)-2-oxoquinoxalin-1(2H)-yl)acetic acid [Yang 2012]; 2-(6-fluoro-3-(4-fluorophenoxy)-2-oxoquinoxalin-1(2H)-yl)acetic acid [Yang 2012]; 2-(7-bromo-3-(4-bromo-2-fluorophenoxy)-2-oxoquinoxalin-1(2H)-yl)acetic acid [Yang 2012]; 2-(7-bromo-3-(4-bromophenoxy)-2-oxoquinoxalin-1(2H)-yl)acetic acid [Yang 2012]; 2-(7-bromo-3-(4-fluorophenoxy)-2-oxoquinoxalin-1(2H)-yl)acetic acid [Yang 2012]; 2-(7-chloro-3-(4-fluorophenoxy)-2-oxoquinoxalin-1(2H)-yl)acetic acid [Yang 2012]; 2-(7-fluoro-3-(4-fluorophenoxy)-2-oxoquinoxalin-1(2H)-yl)acetic acid [Yang 2012]; 3,6,7-trichloroquinoxalin-2(1H)-one [Yang 2012]; 3,6-dichloroquinoxalin-2(1H)-one [Yang 2012]
Inhibitors (-) in Rattus norvegicus: 3,7-dichloroquinoxalin-2(1H)-one [Yang 2012]; 3-chloro-6-fluoroquinoxalin-2(1H)-one [Yang 2012]; 3-chloro-6-methylquinoxalin-2(1H)-one [Yang 2012]; 3-chloro-6-nitroquinoxalin-2(1H)-one [Yang 2012]; 3-chloro-7-fluoroquinoxalin-2(1H)-one [Yang 2012]; 3-chloro-7-methoxyquinoxalin-2(1H)-one [Yang 2012]; 3-chloro-7-methylquinoxalin-2(1H)-one [Yang 2012]; 3-chloroquinoxalin-2(1H)-one [Yang 2012]; 6,7-dichloro-3-(4-methylpiperazin-1-yl)quinoxalin-2(1H)-one [Yang 2012]; 6-bromo-3-chloroquinoxalin-2(1H)-one [Yang 2012]; 7-bromo-3-chloroquinoxalin-2(1H)-one [Yang 2012]; methyl 2-(2-oxo-3-((3,4,5-trifluorophenyl)amino)quinoxalin-1(2H)-yl)acetate [Yang 2012]; methyl 2-(3-((2,4-difluorophenyl)amino)-2-oxoquinoxalin-1(2H)-yl)acetate [Yang 2012]; methyl 2-(3-((4-bromo-2-fluorophenyl)amino)-2-oxoquinoxalin-1(2H)-yl)acetate [Yang 2012]; methyl 2-(3-((4-bromophenyl)amino)-2-oxoquinoxalin-1(2H)-yl)acetate [Yang 2012]; methyl 2-(3-((4-fluorophenyl)amino)-2-oxoquinoxalin-1(2H)-yl)acetate [Yang 2012]; methyl 2-(3-(4-bromo-2-fluorophenoxy)-2-oxoquinoxalin-1(2H)-yl)acetate [Yang 2012]; methyl 2-(3-(4-bromo-2-fluorophenoxy)-6-chloro-2-oxoquinoxalin-1(2H)-yl)acetate [Yang 2012]; methyl 2-(3-(4-bromo-2-fluorophenoxy)-6-fluoro-2-oxoquinoxalin-1(2H)-yl)acetate [Yang 2012]; methyl 2-(3-(4-bromo-2-fluorophenoxy)-7-chloro-2-oxoquinoxalin-1(2H)-yl)acetate [Yang 2012]; methyl 2-(3-(4-bromo-2-fluorophenoxy)-7-fluoro-2-oxoquinoxalin-1(2H)-yl)acetate [Yang 2012]; methyl 2-(3-(4-bromophenoxy)-2-oxoquinoxalin-1(2H)-yl)acetat [Yang 2012]; methyl 2-(3-(4-bromophenoxy)-6-chloro-2-oxoquinoxalin-1(2H)-yl)acetate [Yang 2012]; methyl 2-(3-(4-bromophenoxy)-6-fluoro-2-oxoquinoxalin-1(2H)-yl)acetate [Yang 2012]; methyl 2-(3-(4-bromophenoxy)-7-chloro-2-oxoquinoxalin-1(2H)-yl)acetate [Yang 2012]; methyl 2-(3-(4-bromophenoxy)-7-fluoro-2-oxoquinoxalin-1(2H)-yl)acetate [Yang 2012]; methyl 2-(3-(4-fluorophenoxy)-2-oxoquinoxalin-1(2H)-yl)acetate [Yang 2012]; methyl 2-(6-bromo-3-(4-bromo-2-fluorophenoxy)-2-oxoquinoxalin-1(2H)-yl)acetate [Yang 2012]; methyl 2-(6-bromo-3-(4-bromophenoxy)-2-oxoquinoxalin-1(2H)-yl)acetate [Yang 2012]; methyl 2-(6-bromo-3-(4-fluorophenoxy)-2-oxoquinoxalin-1(2H)-yl)acetate [Yang 2012]; methyl 2-(6-chloro-3-(4-fluorophenoxy)-2-oxoquinoxalin-1(2H)-yl)acetate [Yang 2012]; methyl 2-(6-fluoro-3-(4-fluorophenoxy)-2-oxoquinoxalin-1(2H)-yl)acetate [Yang 2012]; methyl 2-(7-bromo-3-(4-bromo-2-fluorophenoxy)-2-oxoquinoxalin-1(2H)-yl)acetate [Yang 2012]; methyl 2-(7-bromo-3-(4-bromophenoxy)-2-oxoquinoxalin-1(2H)-yl)acetate [Yang 2012]
Inhibitors (-) in Rattus norvegicus: methyl 2-(7-bromo-3-(4-fluorophenoxy)-2-oxoquinoxalin-1(2H)-yl)acetate [Yang 2012]; methyl 2-(7-chloro-3-(4-fluorophenoxy)-2-oxoquinoxalin-1(2H)-yl)acetate [Yang 2012]; methyl 2-(7-fluoro-3-(4-fluorophenoxy)-2-oxoquinoxalin-1(2H)-yl)acetate [Yang 2012]; synthesis of quinoxalinone derivatives as potent inhibitors of aldose reductase, Structure-activity relationship and molecular docking studies, overview [Yang 2012]; rubrolide L [Yang 2012]; epalrestat (full inhibition) [Zheng 2012a]; nitazoxanide (partial inhibition) [Zheng 2012a]; tizoxanide (partial inhibition) [Zheng 2012a]; inhibitor development, synthesis and molecular docking, overview [Ramunno 2012]; N-(2-phenylethyl)-N-[(2-fluoro-4-bromophenyl)sulfonyl]glycine [Ramunno 2012]; N-(2-phenylethyl)-N-[(3-nitrophenyl)sulfonyl]glycine [Ramunno 2012]; N-(2-phenylethyl)-N-[(4-bromophenyl)sulfonyl]glycine (no inhibition of ALR1) [Ramunno 2012]; N-(2-phenylethyl)-N-[(4-chlorophenyl)sulfonyl]glycine (no inhibition of ALR1) [Ramunno 2012]; N-(2-phenylethyl)-N-[(4-fluorophenyl)sulfonyl]glycine [Ramunno 2012]; N-(2-phenylethyl)-N-[(4-methylphenyl)sulfonyl]glycine (no inhibition of ALR1) [Ramunno 2012]; N-(2-phenylethyl)-N-[(4-nitrophenyl)sulfonyl]glycine (no inhibition of ALR1) [Ramunno 2012]; N-(2-phenylethyl)-N-[(4-trifluoromethylphenyl)sulfonyl]glycine (no inhibition of ALR1) [Ramunno 2012]; N-benzyl-N-[(2-fluoro-4-bromophenyl)sulfonyl]glycine [Ramunno 2012]; N-benzyl-N-[(2-naphthalenyl)sulfonyl]glycine [Ramunno 2012]; N-benzyl-N-[(3-nitrophenyl)sulfonyl]glycine [Ramunno 2012]; N-benzyl-N-[(4-bromophenyl)sulfonyl]glycine (no inhibition of ALR1) [Ramunno 2012]; N-benzyl-N-[(4-chlorophenyl)sulfonyl]glycine (no inhibition of ALR1) [Ramunno 2012]; N-benzyl-N-[(4-fluorophenyl)sulfonyl]glycine [Ramunno 2012]; N-benzyl-N-[(4-methylphenyl)sulfonyl]glycine (no inhibition of ALR1) [Ramunno 2012]; N-benzyl-N-[(4-nitrophenyl)sulfonyl]glycine (no inhibition of ALR1) [Ramunno 2012]; N-benzyl-N-[(4-trifluoromethylphenyl)sulfonyl]glycine (no inhibition of ALR1) [Ramunno 2012]; N-[2-(2-thienyl)ethyl]-N-[(1,10-biphenyl)-4-sulfonyl]glycine [Ramunno 2012]; N-[2-(2-thienyl)ethyl]-N-[(1-naphthalenyl)sulfonyl]glycine [Ramunno 2012]; N-[2-(2-thienyl)ethyl]-N-[(2-fluoro-4-bromophenyl)sulfonyl]glycine [Ramunno 2012]; N-[2-(2-thienyl)ethyl]-N-[(2-naphthalenyl)sulfonyl]glycine [Ramunno 2012]; N-[2-(2-thienyl)ethyl]-N-[(3-nitrophenyl)sulfonyl]glycine [Ramunno 2012]; N-[2-(2-thienyl)ethyl]-N-[(4-bromophenyl)sulfonyl]glycine [Ramunno 2012]
Inhibitors (-) in Rattus norvegicus: N-[2-(2-thienyl)ethyl]-N-[(4-chlorophenyl)sulfonyl]glycine (no inhibition of ALR1) [Ramunno 2012]; N-[2-(2-thienyl)ethyl]-N-[(4-fluorophenyl)sulfonyl]glycine [Ramunno 2012]; N-[2-(2-thienyl)ethyl]-N-[(4-nitrophenyl)sulfonyl]glycine [Ramunno 2012]; N-[2-(2-thienyl)ethyl]-N-[(4-trifluoromethylphenyl)sulfonyl]glycine [Ramunno 2012]; N-[2-(2-thienyl)ethyl]-N-[(5-dimethylamino-1 naphthalenyl)sulfonyl]glycine [Ramunno 2012]; N-[2-(2-thienyl)ethyl]-N-[(5-dimethylamino-1-naphthalenyl)sulfonyl]glycine [Ramunno 2012]; S12728 (inhibitor of ALR2, but no inhibition of ALR1) [Ramunno 2012]; chlorogenic acid [Nakamura 2013]; isorhamnetin 3-O-beta-D-galactopyranoside [Nakamura 2013]; isorhamnetin 3-O-beta-D-glucopyranoside [Nakamura 2013]; inhibitors isolated from Prunus mume flower buds, cultivated in Zhejiang province, China, structure analysis, overview [Nakamura 2013]; mumeflavonoside A [Nakamura 2013]; mumeose K [Nakamura 2013]; mumeose L [Nakamura 2013]; mumeose M [Nakamura 2013]; mumeose N [Nakamura 2013]; quercetin 3-O-(2''-O-acetyl)-beta-D-glucopyranoside [Nakamura 2013]; quercetin 3-O-(6''-O-acetyl)-beta-D-glucopyranoside [Nakamura 2013]; quercetin 3-O-(6''-O-benzoyl)-beta-D-galactopyranoside [Nakamura 2013]; 1-(4-nitrobenzyl)-3-(4-(2-morpholinoethyl)piperazin-1-yl)quinoxalin-2(1H)-one [Hussain 2014]; 1-(4-nitrobenzyl)-3-(4-(4-methoxyphenyl)piperazin-1-yl)quinoxalin-2(1H)-one [Hussain 2014]; 1-(4-nitrobenzyl)-3-(4-(pyrazin-2-yl)piperazin-1-yl)quinoxalin-2(1H)-one} [Hussain 2014]; 1-(4-nitrobenzyl)-3-styryl-quinoxalin-2(1H)-one [Hussain 2014]; 2-(2-oxo-3-phenethylquinoxalin-1(2H)-yl)acetic acid (22% inhibition) [Hussain 2014]; 2-(2-oxo-3-styrylquinoxalin-1(2H)-yl)acetic acid (32% inhibition) [Hussain 2014]; 2-(3-(2,4-difluorophenylamino)-6-nitro-2-oxoquinoxalin-1(2H)-yl) acetic acid} (41% inhibition) [Hussain 2014]; 2-(3-(3-(tert-butylamino)-3-oxoprop-1-en-1-yl)-2-oxoquinoxalin-1(2H)-yl)acetic acid (25% inhibition) [Hussain 2014]; 2-(3-(4-(4-methoxyphenyl) piperazin-1-yl)-2-oxoquinoxalin-1(2H)-yl)acetic acid (48% inhibition) [Hussain 2014]; 2-(3-(4-fluorophenethyl)-2-oxoquinoxalin-1(2H)-yl)acetic acid (40% inhibition) [Hussain 2014]; 2-(3-(4-fluorostyryl)-2-oxoquinoxalin-1(2H)-yl)acetic acid (47% inhibition) [Hussain 2014]; 2-(3-(4-fluorostyryl)-6-nitro-2-oxoquinoxalin-1(2H)-yl)acetic acid} (25% inhibition) [Hussain 2014]; 2-(6-chloro-3-(4-fluoro-styryl)-2-oxoquinoxalin-1(2H)-yl)acetic acid (25% inhibition) [Hussain 2014]; 2-(7-chloro-2-oxo-3-styrylquinoxalin-1(2H)-yl) acetic acid} (35% inhibition) [Hussain 2014]
Inhibitors (-) in Rattus norvegicus: 3-(4-fluorostyryl)-1-(4-nitrobenzyl)quinoxalin-2(1H)-one [Hussain 2014]; 3-(benzo[b] thiophen-3-yl)-1-(4-nitrobenzylquinoxalin-2(1H)-one [Hussain 2014]; structure-activity relationships study of quinoxalinone derivatives as aldose reductase inhibitors. Among them, N1-acetate derivatives have significant activity, molecular modeling and docking, overview. Both C3-phenethyl and C6-NO2 groups play an important role in enhancing the activity and selectivity of the quinoxalinone based inhibitors [Hussain 2014]; N-(tert-butyl)-3-(4-(4-nitrobenzyl)-3-oxo-3,4-dihydroquinoxalin-2-ylacryl amide [Hussain 2014]; (3-benzyl-2-oxoquinoxalin-1(2H)-yl)acetic acid [Qin 2015]; 1,2-benzothiazin-1,1-dioxide [Qin 2015]; 2-(3,7-bis(4-fluorophenyl)-2-oxoquinoxalin-1(2H)-yl)acetic acid [Qin 2015]; 2-(3-(2,4-dihydroxyphenyl)-2-oxoquinoxalin-1(2H)-yl)acetic acid [Qin 2015]; 2-(3-(3-indolyl)-2-oxoquinoxalin-1(2H)-yl)acetic acid [Qin 2015]; 2-(3-(4-bromothiophenoxy)-2-oxoquinoxalin-1(2H)-yl)acetic acid [Qin 2015]; 2-(3-(4-chlorothiophenoxy)-2-oxoquinoxalin-1(2H)-yl)acetic acid [Qin 2015]; 2-(3-(4-fluorophenyl)-2-oxoquinoxalin-1(2H)-yl)acetic acid [Qin 2015]; 2-(3-(4-hydroxyphenyl)-2-oxoquinoxalin-1(2H)-yl)acetic acid [Qin 2015]; 2-(3-phenoxy-2-oxoquinoxalin-1(2H)-yl)acetic acid [Qin 2015]; 2-(3-phenyl-2-oxoquinoxalin-1(2H)-yl)acetic acid [Qin 2015]; 2-(3-thiophenoxy-2-oxoquinoxalin-1(2H)-yl)acetic acid [Qin 2015]; 2-(6-bromo-3-(2,4-dihydroxyphenyl)-2-oxoquinoxalin-1(2H)-yl)-acetic acid [Qin 2015]; 2-(6-bromo-3-(4-bromothiophenoxy)-2-oxoquinoxalin-1(2H)-yl)-acetic acid [Qin 2015]; 2-(6-chloro-3-(2,4-dihydroxyphenyl)-2-oxoquinoxalin-1(2H)-yl)-acetic acid [Qin 2015]; 2-(6-fluoro-3-(2,4-dihydroxyphenyl)-2-oxoquinoxalin-1(2H)-yl)-acetic acid [Qin 2015]; 2-(7-(4-fluorobenzyl)-3-(2,4-dihydroxyphenyl)-2-oxoquinoxalin-1(2H)-yl)acetic acid [Qin 2015]; 2-(7-bromo-3-(2,4-dihydroxyphenyl)-2-oxoquinoxalin-1(2H)-yl)-acetic acid [Qin 2015]; 2-(7-bromo-3-(3-indolyl)-2-oxoquinoxalin-1(2H)-yl)acetic acid [Qin 2015]; 2-(7-bromo-3-(4-bromothiophenoxy)-2-oxoquinoxalin-1(2H)-yl)-acetic acid [Qin 2015]; 2-(7-bromo-3-(4-chlorothiophenoxy)-2-oxoquinoxalin-1(2H)-yl)-acetic acid [Qin 2015]; 2-(7-chloro-3-(2,4-dihydroxyphenyl)-2-oxoquinoxalin-1(2H)-yl)-acetic acid [Qin 2015]; 2-(7-chloro-3-(2-benzothiophene)-2-oxoquinoxalin-1(2H)-yl)-acetic acid [Qin 2015]; 2-(7-chloro-3-(4-bromothiophenoxy)-2-oxoquinoxalin-1(2H)-yl)-acetic acid [Qin 2015]; 2-(7-chloro-3-(4-chlorothiophenoxy)-2-oxoquinoxalin-1(2H)-yl)-acetic acid [Qin 2015]
Inhibitors (-) in Rattus norvegicus: 2-(7-chloro-3-(4-fluorophenyl)-2-oxoquinoxalin-1(2H)-yl)acetic acid [Qin 2015]; 2-(7-fluoro-3-(2,4-dihydroxyphenyl)-2-oxoquinoxalin-1(2H)-yl)-acetic acid [Qin 2015]; 2-(7-fluoro-3-(4-bromothiophenoxy)-2-oxoquinoxalin-1(2H)-yl)-acetic acid [Qin 2015]; 2-(7-fluoro-3-(4-chlorothiophenoxy)-2-oxoquinoxalin-1(2H)-yl)-acetic acid [Qin 2015]; 2-(7-fluoro-3-(4-fluorophenyl)-2-oxoquinoxalin-1(2H)-yl)acetic acid [Qin 2015]; 6-(5-chloro,3-methylbenzofuran-2-sulfonyl)2H-pyridazin-3-one [Qin 2015]; lidorestat [Qin 2015]; design and synthesis of potent and multifunctional aldose reductase inhibitors based on quinoxalinones, overview. Phenolic structure is installed in the compounds for the combination of antioxidant activity and strengthening the ability to fight against diabetic complications, radical scavenging activity using the model reaction with the stable free radicals of 2,2-diphenyl-1-picrylhydrazyl. Molecular docking study using the lidorestat-bound conformation of ALR2, PDB ID 1Z3N [Qin 2015]; zenorestat [Qin 2015]; [2-oxo-3-(2-phenylethyl)quinoxalin-1(2H)-yl]acetic acid [Qin 2015]; [2-oxo-3-[(Z)-2-phenylethenyl]quinoxalin-1(2H)-yl]acetic acid [Qin 2015]; [3-[(E)-2-(4-hydroxy-3-methoxyphenyl)ethenyl]-2-oxoquinoxalin-1(2H)-yl]acetic acid [Qin 2015]; [3-[(E)-2-(4-hydroxyphenyl)ethenyl]-2-oxoquinoxalin-1(2H)-yl]acetic acid [Qin 2015]; [3-[(E)-2-(4-methoxyphenyl)ethenyl]-2-oxoquinoxalin-1(2H)-yl]acetic acid [Qin 2015]; [3-[2-(4-hydroxyphenyl)ethyl]-2-oxoquinoxalin-1(2H)-yl]acetic acid [Qin 2015]; [7-fluoro-3-[(E)-2-(4-hydroxyphenyl)ethenyl]-2-oxoquinoxalin-1(2H)-yl]acetic acid [Qin 2015]; [7-fluoro-3-[2-(4-hydroxyphenyl)ethyl]-2-oxoquinoxalin-1(2H)-yl]acetic acid [Qin 2015]; epicatechin [Lee 2016]; kaempferol [Lee 2016]; kaempferol 3-O-rutinoside [Lee 2016]; flavonoids from Litsea japonica inhibit advanced glycation end products formation and rat lense aldose reductase in vitro with IC50 values of 0.0074-0.072 mM, flavonoid structure determinations by NMR spectroscopy, overview. No significant inhibition by 1, 2, afzelin, quercitrin, rutin, and lyoniside [Lee 2016]; quercetin 3-O-beta-D-apiofuranosyl-(1->2)-beta-D-glucopyranoside [Lee 2016]; rhamnocitrin-3-O-rhamnoside [Lee 2016]; tiliroside [Lee 2016]; 2-(4-((E)-4-oxo-5-((1,3-diphenyl-1H-pyrazol-4-yl)methylene)-2-thioxothiazolidin-3-yl)benzamido)acetic acid [Celestina 2020]; 2-(4-((E)-4-oxo-5-((1-phenyl-3-m-tolyl-1H-pyrazol-4-yl)methylene)-2-thioxothiazolidin-3-yl)benzamido)acetic acid [Celestina 2020]
Inhibitors (-) in Rattus norvegicus: 2-(4-((E)-4-oxo-5-((1-phenyl-3-p-tolyl-1H-pyrazol-4-yl)methylene)-2-thioxothiazolidin-3-yl)benzamido)acetic acid [Celestina 2020]; 2-(4-((E)-5-((3-(3-bromophenyl)-1-phenyl-1H-pyrazol-4-yl)methylene)-4-oxo-2-thioxothiazolidin-3-yl)benzamido)acetic acid [Celestina 2020]; 2-(4-((E)-5-((3-(3-chlorophenyl)-1-phenyl-1H-pyrazol-4-yl)methylene)-4-oxo-2-thioxothiazolidin-3-yl)benzamido)acetic acid [Celestina 2020]; 2-(4-((E)-5-((3-(3-fluorophenyl)-1-phenyl-1H-pyrazol-4-yl)methylene)4-oxo-2-thioxothiazolidin-3-yl)benzamido)acetic acid [Celestina 2020]; 2-(4-((E)-5-((3-(3-methoxyphenyl)-1-phenyl-1H-pyrazol-4-yl)methylene)-4-oxo-2-thioxothiazolidin-3-yl) benzamido)acetic acid [Celestina 2020]; 2-(4-((E)-5-((3-(3-nitrophenyl)-1-phenyl-1H-pyrazol-4-yl)methylene)-4-oxo-2-thioxothiazolidin-3-yl)benzamido)acetic acid [Celestina 2020]; 2-(4-((E)-5-((3-(4-bromophenyl)-1-phenyl-1H-pyrazol-4-yl)methylene)-4-oxo-2-thioxothiazolidin-3-yl) benzamido) acetic acid [Celestina 2020]; 2-(4-((E)-5-((3-(4-chlorophenyl)-1-phenyl-1H-pyrazol-4-yl)methylene)-4-oxo-2-thioxothiazolidin-3-yl)benzamido)acetic acid [Celestina 2020]; 2-(4-((E)-5-((3-(4-fluorophenyl)-1-phenyl-1H-pyrazol-4-yl)methylene)-4-oxo-2-thioxothiazolidin-3-yl)benzamido)acetic acid [Celestina 2020]; 2-(4-((E)-5-((3-(4-methoxyphenyl)-1-phenyl-1H-pyrazol-4-yl)methylene)-4-oxo-2-thioxothiazolidin-3-yl) benzamido)acetic acid [Celestina 2020]; 2-(4-((E)-5-((3-(4-nitrophenyl)-1-phenyl-1H-pyrazol-4-yl)methylene)-4-oxo-2-thioxothiazolidin-3-yl)benzamido)acetic acid [Celestina 2020]; synthesis of derivatives of rhodanine-3-hippuric acid-pyrazole hybrid. All the compounds exhibit a well-defined binding mode within the aldose reductase active site, with the anion head group bound to the catalytic center, blocking thus its activity [Celestina 2020]; (2-[[2-(hydroxymethyl)phenyl]methyl]-3-oxo-2,3-dihydro-5H-[1,2,4]triazino[5,6-b]indol-5-yl)acetic acid (410fold selectivity for ALR2 over ALR1) [Hlavac 2021]; 2-[[5-(carboxymethyl)-3-oxo-3,5-dihydro-2H-[1,2,4]triazino[5,6-b]indol-2-yl]methyl]benzoic acid (424fold selectivity for ALR2 over ALR1) [Hlavac 2021]; synthesis of oxotriazinoindole inhibitors [Hlavac 2021]; [2-[(2-carbamoylphenyl)methyl]-3-oxo-2,3-dihydro-5H-[1,2,4]triazino[5,6-b]indol-5-yl]acetic acid (424fold selectivity for ALR2 over ALR1) [Hlavac 2021]; [2-[(2-cyanophenyl)methyl]-3-oxo-2,3-dihydro-5H-[1,2,4]triazino[5,6-b]indol-5-yl]acetic acid (1333fold selectivity for ALR2 over ALR1) [Hlavac 2021]

References:
[Da Settimo 2005b] Da Settimo, F.; Primofiore, G.; La Motta, C.; Sartini, S.; Taliani, S.; Simorini, F.; Marini, A.M.; Lavecchia, A.; Novellino, E.; Boldrini, E. Naphtho[1,2-d]isothiazole acetic acid derivatives as a novel class of selective aldose reductase inhibitors (2005), J. Med. Chem., 48, 6897-6907.
[Jang 2007] Jang, D.S.; Lee, G.Y.; Kim, Y.S.; Lee, Y.M.; Kim, C.S.; Yoo, J.L.; Kim, J.S. Anthraquinones from the seeds of Cassia tora with inhibitory activity on protein glycation and aldose reductase (2007), Biol. Pharm. Bull., 30, 2207-2210.
[Lee 2008a] Lee, Y.S.; Kang, Y.H.; Jung, J.Y.; Kang, I.J.; Han, S.N.; Chung, J.S.; Shin, H.K.; Lim, S.S. Inhibitory constituents of aldose reductase in the fruiting body of Phellinus linteus (2008), Biol. Pharm. Bull., 31, 765-768.
[Alexiou 2008] Alexiou, P.; Nicolaou, I.; Stefek, M.; Kristl, A.; Demopoulos, V.J. Design and synthesis of N-(3,5-difluoro-4-hydroxyphenyl)benzenesulfonamides as aldose reductase inhibitors (2008), Bioorg. Med. Chem., 16, 3926-3932.
[Stefek 2008] Stefek, M.; Snirc, V.; Djoubissie, P.O.; Majekova, M.; Demopoulos, V.; Rackova, L.; Bezakova, Z.; Karasu, C.; Carbone, V.; El-Kabbani, O. Carboxymethylated pyridoindole antioxidants as aldose reductase inhibitors: Synthesis, activity, partitioning, and molecular modeling (2008), Bioorg. Med. Chem., 16, 4908-4920.
[Bozdag-Duendar 2008] Bozdag-Duendar, O.; Evranos, B.; Das-Evcimen, N.; Sarikaya, M.; Ertan, R. Synthesis and aldose reductase inhibitory activity of some new chromonyl-2,4-thiazolidinediones (2008), Eur. J. Med. Chem., 43, 2412-2417.
[Das-Evcimen 2008] Das-Evcimen, N.; Bozdag-Dundar, O.; Sarikaya, M.; Ertan, R. In vitro aldose reductase inhibitory activity of some flavonyl-2,4-thiazolidinediones (2008), J. Enzyme Inhib. Med. Chem., 23, 297-301.
[Wang 2007] Wang, S.; Yan, J.; Hao, D.; Niu, X.; Cheng, M. Synthesis and activity of a new series of (Z)-3-phenyl-2-benzoylpropenoic acid derivatives as aldose reductase inhibitors (2007), Molecules, 12, 885-895.
[Jung 2008a] Jung, H.A.; Yoon, N.Y.; Bae, H.J.; Min, B.S.; Choi, J.S. Inhibitory activities of the alkaloids from Coptidis Rhizoma against aldose reductase (2008), Arch. Pharm. Res., 31, 1405-1412.
[Endo 2009b] Endo, S.; Matsunaga, T.; Mamiya, H.; Hara, A.; Kitade, Y.; Tajima, K.; El-Kabbani, O. Characterization of a rat NADPH-dependent aldo-keto reductase (AKR1B13) induced by oxidative stress (2009), Chem. Biol. Interact., 178, 151-157.
[Lee 2009] Lee, S.J.; Park, W.H.; Park, S.D.; Moon, H.I. Aldose reductase inhibitors from Litchi chinensis Sonn (2009), J. Enzyme Inhib. Med. Chem., 24, 957-959.
[Ha 2009] Ha, D.T.; Ngoc, T.M.; Lee, I.; Lee, Y.M.; Kim, J.S.; Jung, H.; Lee, S.; Na, M.; Bae, K. Inhibitors of aldose reductase and formation of advanced glycation end-products in moutan cortex (Paeonia suffruticosa) (2009), J. Nat. Prod., 72, 1465-1470.
[Jung 2008b] Jung, H.A.; Yoon, N.Y.; Kang, S.S.; Kim, Y.S.; Choi, J.S. Inhibitory activities of prenylated flavonoids from Sophora flavescens against aldose reductase and generation of advanced glycation endproducts (2008), J. Pharm. Pharmacol., 60, 1227-1236.
[Hallam 2010] Hallam, K.M.; Li, Q.; Ananthakrishnan, R.; Kalea, A.; Zou, Y.S.; Vedantham, S.; Schmidt, A.M.; Yan, S.F.; Ramasamy, R. Aldose reductase and AGE-RAGE pathways: central roles in the pathogenesis of vascular dysfunction in aging rats (2010), Aging Cell, 9, 776-784.
[Kim 2010] Kim, N.H.; Kim, Y.S.; Lee, Y.M.; Jang, D.S.; Kim, J.S. Inhibition of aldose reductase and xylose-induced lens opacity by puerariafuran from the roots of Pueraria lobata (2010), Biol. Pharm. Bull., 33, 1605-1609.
[Lee 2010] Lee, Y.S.; Kim, S.H.; Jung, S.H.; Kim, J.K.; Pan, C.H.; Lim, S.S. Aldose reductase inhibitory compounds from Glycyrrhiza uralensis (2010), Biol. Pharm. Bull., 33, 917-921.
[Kato 2010] Kato, A.; Kobayashi, K.; Narukawa, K.; Minoshima, Y.; Adachi, I.; Hirono, S.; Nash, R.J. 6,7-Dihydroxy-4-phenylcoumarin as inhibitor of aldose reductase 2 (2010), Bioorg. Med. Chem. Lett., 20, 5630-5633.
[Pegklidou 2010] Pegklidou, K.; Koukoulitsa, C.; Nicolaou, I.; Demopoulos, V.J. Design and synthesis of novel series of pyrrole based chemotypes and their evaluation as selective aldose reductase inhibitors. A case of bioisosterism between a carboxylic acid moiety and that of a tetrazole (2010), Bioorg. Med. Chem., 18, 2107-2114.
[Obrosova 2010] Obrosova, I.G.; Maksimchyk, Y.; Pacher, P.; Agardh, E.; Smith, M.L.; El-Remessy, A.B.; Agardh, C.D. Evaluation of the aldose reductase inhibitor fidarestat on ischemia-reperfusion injury in rat retina (2010), Int. J. Mol. Med., 26, 135-142.
[Xu 2010] Xu, Z.; Yang, H.; Zhou, M.; Feng, Y.; Jia, W. Inhibitory effect of total lignan from fructus Arctii on aldose reductase (2010), Phytother. Res., 24, 472-473.
[Stefek 2011] Stefek, M.; Tsantili-Kakoulidou, A.; Milackova, I.; Juskova, M.; Snirc, V.; Triantos, N. (2-Benzyl-2,3,4,5-tetrahydro-1H-pyrido[4,3-b]indol-8-yl)-acetic acid: an aldose reductase inhibitor and antioxidant of zwitterionic nature (2011), Bioorg. Med. Chem., 19, 7181-7185.
[Yang 2012] Yang, Y.; Zhang, S.; Wu, B.; Ma, M.; Chen, X.; Qin, X.; He, M.; Hussain, S.; Jing, C.; Ma, B.; Zhu, C. An efficient synthesis of quinoxalinone derivatives as potent inhibitors of aldose reductase (2012), ChemMedChem, 7, 823-835.
[Zheng 2012a] Zheng, X.; Zhang, L.; Chen, W.; Chen, Y.; Xie, W.; Hu, X. Partial inhibition of aldose reductase by nitazoxanide and its molecular basis (2012), ChemMedChem, 7, 1921-1923.
[Ramunno 2012] Ramunno, A.; Cosconati, S.; Sartini, S.; Maglio, V.; Angiuoli, S.; La Pietra, V.; Di Maro, S.; Giustiniano, M.; La Motta, C.; Da Settimo, F.; Marinelli, L.; Novellino, E. Progresses in the pursuit of aldose reductase inhibitors: the structure-based lead optimization step (2012), Eur. J. Med. Chem., 51, 216-226.
[Nakamura 2013] Nakamura, S.; Fujimoto, K.; Matsumoto, T.; Ohta, T.; Ogawa, K.; Tamura, H.; Matsuda, H.; Yoshikawa, M. Structures of acylated sucroses and an acylated flavonol glycoside and inhibitory effects of constituents on aldose reductase from the flower buds of Prunus mume (2013), J. Nat. Med., 67, 799-806.
[Hussain 2014] Hussain, S.; Parveen, S.; Hao, X.; Zhang, S.; Wang, W.; Qin, X.; Yang, Y.; Chen, X.; Zhu, S.; Zhu, C.; Ma, B. Structure-activity relationships studies of quinoxalinone derivatives as aldose reductase inhibitors (2014), Eur. J. Med. Chem., 80, 383-392.
[Qin 2015] Qin, X.; Hao, X.; Han, H.; Zhu, S.; Yang, Y.; Wu, B.; Hussain, S.; Parveen, S.; Jing, C.; Ma, B.; Zhu, C. Design and synthesis of potent and multifunctional aldose reductase inhibitors based on quinoxalinones (2015), J. Med. Chem., 58, 1254-1267.
[Lee 2016] Lee, I.S.; Kim, Y.J.; Jung, S.H.; Kim, J.H.; Kim, J.S. Flavonoids from Litsea japonica inhibit AGEs formation and rat lense aldose reductase in vitro and vessel dilation in zebrafish (2016), Planta Med., 83, 318-325.
[Celestina 2020] Celestina, S.; Sundaram, K.; Ravi, S. In vitro studies of potent aldose reductase inhibitors Synthesis, characterization, biological evaluation and docking analysis of rhodanine-3-hippuric acid derivatives (2020), Bioorg. Chem., 97, 103640 .
[Hlavac 2021] Hlavac, M.; Kovacikova, L.; Soltesova Prnova, M.; Addova, G.; Hanquet, G.; Stefek, M.; Bohac, A. Novel substituted N-benzyl(oxotriazinoindole) inhibitors of aldose reductase exploiting ALR2 unoccupied interactive pocket (2021), Bioorg. Med. Chem., 29, 115885 .
[Papastavrou 2017] Papastavrou, N.; Chatzopoulou, M.; Ballekova, J.; Cappiello, M.; Moschini, R.; Balestri, F.; Patsilinakos, A.; Ragno, R.; Stefek, M.; Nicolaou, I. Enhancing activity and selectivity in a series of pyrrol-1-yl-1-hydroxypyrazole-based aldose reductase inhibitors The case of trifluoroacetylation (2017), Eur. J. Med. Chem., 130, 328-335 .